Klra10 (MGI:MGI:1321093)
Organism: Mus musculus
Type: Gene Ontology causal activity model

Other statements:
- Klra10 (located in plasma membrane) [PMID 11290784]